Reaction: PMF [side 1] + guanidine [side 1] = PMF [side 2] + guanidine [side 2]
Mass and charge balanced. Transport between compartments.

The same reaction in each source database:
- BiGG: H+ [cytosol] + Guanidine [cytosol] = H+ [extracellular] + Guanidine [extracellular]
- VMH: h [extracellular] + Guanidine [extracellular] => h [cytosol] + Guanidine [cytosol]

Names: HMR 9582

Source identifiers: BiGG HMR_9582, VMH HMR_9582
MetaNetX MNXR158877
